# YND1, Ynd1p (Saccharomyces cerevisiae S288c)

Lipid-related gene in the LIPID MAPS Proteome Database (LMP007305). Gene ID 856722. UniProt P40009.

Synonyms: APY1; YEJ5
Alternate names: Ynd1p
EC Number: 3.6.1.5
Catalytic Activity: A nucleoside 5'-triphosphate + 2 H(2)O = a nucleoside 5'-phosphate + 2 phosphate. {ECO:0000269 PubMed:10954728, ECO:0000269 PubMed:16227198}.
Cofactor: Name=Ca(2+); Xref=ChEBI:CHEBI:29108; Evidence={ECO:0000250}; Name=Mg(2+); Xref=ChEBI:CHEBI:18420; Evidence={ECO:0000250}; Name=Mn(2+); Xref=ChEBI:CHEBI:29035; Evidence={ECO:0000250}; Note=A divalent cation Ca(2+), Mg(2+) or Mn(2+). {ECO:0000250};
Disruption Phenotype: Cells are partially resistant to E4orf4 and can partially suppress the spindle checkpoint defect in CDC55 deletion mutant. Does not suppress the rapamycin-resistance of CDC55 deletion mutant. YND1 and CDC55 double mutant is fully resistant to E4orf4. Deletion mutant suppresses the synthetic lethality of triple mutants, where UPC2 and ECM22 are knocked out along with either HAP1, ERG6 or ERG28. {ECO:0000269 PubMed:16227198, ECO:0000269 PubMed:16702413}.
Enzyme Regulation: Activity is inhibited both by interaction with VMA13 and by V-ATPase acidification of the lumen. The activity of VMA13 is not required for YND1 inhibition. {ECO:0000269 PubMed:10954728}.
Function: Catalyzes the hydrolysis of phosphoanhydride bonds of nucleoside tri- and di-phosphates. Has equal high activity toward ADP/ATP, GDP/GTP, and UDP/UTP and approximately 50% less toward CDP/CTP and thiamine pyrophosphate. Has no activity toward GMP. Required for Golgi glycosylation and cell wall integrity. Together with CDC55, required for adenovirus E4orf4 (early region 4 open reading frame 4) induced toxicity, the apyrase activity is not required for this function. Plays a role in sphingolipid synthesis. {ECO:0000269 PubMed:10409709, ECO:0000269 PubMed:16227198, ECO:0000269 PubMed:16702413}.
Pathway: Protein modification; protein glycosylation.
Similarity: Belongs to the GDA1/CD39 NTPase family. {ECO:0000305}.
Subcellular Location: Golgi apparatus {ECO:0000269 PubMed:10409709, ECO:0000269 PubMed:14562095}. Membrane {ECO:0000305}; Single-pass membrane protein {ECO:0000305}.
Subunit: Interacts with activator subunit VMA13 of vacuolar H(+)- ATPase. Interacts with CDC55; this interaction is disrupted by adenovirus E4orf4, which remains associated with both YND1 and CDC55. {ECO:0000269 PubMed:10954728, ECO:0000269 PubMed:16227198}.
KEGG pathways: Purine metabolism; Pyrimidine metabolism
BioCyc pathways: and CTP dephosphorylation II
GO function: ATP binding (IEA); nucleoside-diphosphatase activity (IDA); nucleoside-triphosphatase activity (IDA)
GO process: protein glycosylation (IMP); sphingolipid metabolic process (IEA)
GO component: Golgi membrane (IDA); integral component of membrane (IEA); membrane (IDA)
Domains: Nucleoside phosphatase GDA1/CD39